SAMHD1
Organism: Homo sapiens

Complexes listed under this subunit:
SAMHD1 x4 [PDB; PDB:4q7h, PDB:4tnr, PDB:6dw4, PDB:6xu1, PDB:6dwk, PDB:7s2y, PDB:4tnp, PDB:4to3]